Man-EIIBC (cpd16196) in ModelSEED biochemistry

Formed in:
- D-Mannose [inside] + Man-EIIBC-phosphate [outside] <=> D-mannose-6-phosphate [outside] + Man-EIIBC [outside] (rxn11144)
Consumed in:
- Man-EIIA-phosphate + Man-EIIBC <=> Man-EIIA + Man-EIIBC-phosphate (rxn11142)